Transcription factor: ALX4 (ALX homeobox 4)
Species: Homo sapiens
Database: CollecTRI
Content: signed transcription factor to target gene interactions collected from curated and text-mined resources

Repressed targets (1):
- NCAM1 (neural cell adhesion molecule 1): ExTRI, SIGNOR; PMID 11696550
